Reaction: NADP+ + Nerol <-> H+ + NADPH + cis-Citral (SABIO-RK)

Arabidopsis thaliana: With NAD(+) or NADP(+) as acceptor (EC 1.1.1), At2g29150 (Q9ZW03). Source: Substrate flexibility and reaction specificity of tropinone reductase-like short-chain dehydrogenases (PMID 24583623).
  NADP+ + Nerol => H+ + cis-Citral + NADPH; recombinant; pH 9.5, 30 °C; concentration(Nerol) 1e-05 to 0.005 M, kcat/Km(Nerol) 150 M^-1 s^-1, kcat 0.01 ± 0.0002 s^-1, Km(Nerol) 6.74e-05 ± 3.8e-06 M, concentration(NADP+) 0.0002 M
Arabidopsis thaliana: With NAD(+) or NADP(+) as acceptor (EC 1.1.1), SAG13 (Q9ZW18). Source: Substrate flexibility and reaction specificity of tropinone reductase-like short-chain dehydrogenases (PMID 24583623).
  NADP+ + Nerol => H+ + cis-Citral + NADPH; recombinant; pH 8, 30 °C; Km(Nerol) 9.81e-05 ± 4.7e-06 M, concentration(NADP+) 0.0002 M, concentration(NADP+) 1e-05 to 0.005 M, kcat/Km(Nerol) 820 M^-1 s^-1, kcat 0.08 ± 0.001 s^-1
Cochlearia officinalis: With NAD(+) or NADP(+) as acceptor (EC 1.1.1), TR (A7DY56). Source: Substrate flexibility and reaction specificity of tropinone reductase-like short-chain dehydrogenases (PMID 24583623).
  Nerol + NADP+ => NADPH + H+ + cis-Citral; recombinant; pH 9.5, 30 °C; concentration(Nerol) 1e-05 to 0.005 M, Km(Nerol) 2.6e-05 ± 1.3e-06 M, concentration(NADP+) 0.0002 M, kcat/Km(Nerol) 2310 M^-1 s^-1, kcat 0.06 ± 0.0006 s^-1
Ocimum basilicum: geraniol dehydrogenase (EC 1.1.1.183), GEDH1 (Q2KNL6). Source: Analysis of the enzymatic formation of citral in the glands of sweet basil (PMID 16150417).
  Nerol + NADP+ => NADPH + cis-Citral + H+; tissue gland; recombinant; pH 9.5, 25 °C; kcat 1.5 ± 0.2 s^-1, Vmax 1.9e-05 ± 2e-06 katal g^-1, Km(Nerol) 3.7e-05 ± 8e-06 M, concentration(Nerol) 0 to 0.001 M, concentration(NADP+) 0.001 M, kcat/Km(Nerol) 4e+04 M^-1 s^-1
Rauvolfia serpentina: 8-hydroxygeraniol dehydrogenase (EC 1.1.1.324). Source: Acyclic monoterpene primary alcohol:NADP+ oxidoreductase of Rauwolfia serpentina cells: the key enzyme in biosynthesis of monoterpene alcohols (PMID 1864846).
  NADP+ + Nerol => cis-Citral + H+ + NADPH; tissue cell culture; rate law Ordered Bi Bi; pH 9, 25 °C; concentration(NADP+) 0.0004 M, Vmax 1.833e-05 mol s^-1 g^-1, Km(Nerol) 7e-05 M
  Nerol + NADP+ => cis-Citral + H+ + NADPH; tissue cell culture; rate law Ordered Bi Bi; pH 9, 25 °C; concentration(NADP+) 0 to 0.0004 M, Km(NADP+) 2.5e-05 M, concentration(Nerol) 0.0004 M
  H+ + NADPH + cis-Citral => NADP+ + Nerol; tissue cell culture; rate law Ordered Bi Bi; pH 7, 25 °C; concentration(cis-Citral) 0.002 M, concentration(NADPH) 0 to 0.0001 M, Km(NADPH) 5.5e-06 M
  cis-Citral + H+ + NADPH => Nerol + NADP+; tissue cell culture; rate law Ordered Bi Bi; pH 7, 25 °C; Vmax 1.067e-05 mol s^-1 g^-1, concentration(NADPH) 0.0001 M, Km(cis-Citral) 0.00011 M